Reaction: 1-(5Z,8Z,11Z,14Z,17Z)-Eicosapentaenoyl-sn-glycerol-3-phosphate + octadecanoate = 1-5,8,11,14,17-eicosapentaenoyl-2-octadecanoyl-sn-glycerol-3-phosphate + H2O
Not balanced or not checked.
Compounds:
- 1-(5Z,8Z,11Z,14Z,17Z)-Eicosapentaenoyl-sn-glycerol-3-phosphate (MNXM1091660; biggM:1eicos58111417eg3p)
- octadecanoate (MNXM236; chebi:25629), C18H35O2, charge -1, SMILES CCCCCCCCCCCCCCCCCC(=O)[O-]
- 1-5,8,11,14,17-eicosapentaenoyl-2-octadecanoyl-sn-glycerol-3-phosphate (MNXM1093575; biggM:pa205n3180)
- H2O (WATER; mnx:WATER), H2O, charge 0, SMILES [H]O[H]

The same reaction in each source database:
- BiGG: H+ + Octadecanoate (n-C18:0) + 1-(5Z,8Z,11Z,14Z,17Z)-Eicosapentaenoyl-sn-glycerol-3-phosphate = H2O H2O + 1-5,8,11,14,17-eicosapentaenoyl-2-octadecanoyl-sn-glycerol-3-phosphate

Names: Phospholipase A2 (20:5(5Z,8Z,11Z,14Z,17Z)/18:0) (PA)

Source identifiers: BiGG PLA2PA_EPA_STC_c
MetaNetX MNXR160847
